ModelSEED model template for core metabolism, version 6

A template lists the reactions a draft metabolic model receives: conditional reactions when a genome encodes the functional roles of a complex, universal and spontaneous reactions always, gap-filling reactions only when needed for growth.

230 conditional, 4 gapfilling, 5 universal, 13 spontaneous reactions.



Reactions by pathway: Amino Acids and Derivatives (1); Aminobenzoate degradation (1); Benzoate degradation (1); Biotin metabolism (1); Butanoate metabolism (8); Carbohydrates (19); Carbon fixation in photosynthetic organisms (6); Carbon fixation pathways in prokaryotes (2); Citrate cycle (TCA cycle) (5); Clustering-based subsystems (3); Dormancy and Sporulation (1); Experimental Subsystems (12); Fatty acid degradation (5); Fructose and mannose metabolism (1); Galactose metabolism (1); Glycerolipid metabolism (3); Glycerophospholipid metabolism (3); Glycine, serine and threonine metabolism (2); Glycolysis / Gluconeogenesis (7); Glyoxylate and dicarboxylate metabolism (14); Lysine degradation (2); Membrane Transport (1); Methane metabolism (20); Nicotinate and nicotinamide metabolism (2); Nitrogen Metabolism (4); Nitrogen metabolism (4); Other reactions (24); Pentose and glucuronate interconversions (1); Pentose phosphate pathway (8); Phenylalanine metabolism (1); Phosphorus Metabolism (2); Porphyrin and chlorophyll metabolism (1); Propanoate metabolism (9); Purine metabolism (4); Pyruvate metabolism (22); Regulation and Cell signaling (1); Respiration (3); Riboflavin metabolism (3); Streptomycin biosynthesis (1); Sulfur metabolism (1); Transport (42)